Members of one enzyme class:

- NAD(P)H oxidase (H2O2-forming). (1) NADPH + O2 + H(+) = H2O2 + NADP(+). (2) NADH + O2 + H(+) = H2O2 + NAD(+)
- NAD(P)H oxidase (H2O-forming). (1) 2 NADPH + O2 + 2 H(+) = 2 NADP(+) + 2 H2O. (2) 2 NADH + O2 + 2 H(+) = 2 NAD(+) + 2 H2O
- NADH oxidase (H2O2-forming). NADH + O2 + H(+) = H2O2 + NAD(+)
- NADH oxidase (H2O-forming). 2 NADH + O2 + 2 H(+) = 2 NAD(+) + 2 H2O
- renalase. (1) 1,2-dihydro-beta-NAD + O2 + H(+) = H2O2 + NAD(+). (2) 1,2-dihydro-beta-NADP + O2 + H(+) = H2O2 + NADP(+). (3) 1,6-dihydro-beta-NAD + O2 + H(+) = H2O2 + NAD(+). (4) 1,6-dihydro-beta-NADP + O2 + H(+) = H2O2 + NADP(+)

These make up enzyme class EC 1.6.3.-: Oxidoreductases > Acting on NADH or NADPH > With oxygen as acceptor.
